A KEGG ortholog group

Pathways:
- Neuroactive ligand-receptor interaction (map04080)
- Renin-angiotensin system (map04614)
- Coronavirus disease - COVID-19 (map05171)

Functional classification:
- KEGG Orthology (KO) > Brite Hierarchies > Protein families: signaling and cellular processes > G protein-coupled receptors
- G protein-coupled receptors > Rhodopsin family > Others > Mas proto-oncogene and Mas-related (MRGs)

Name of this ortholog: proto-oncogene Mas
KEGG ortholog K04303
Symbol: MAS1

Genes in model organisms:
- Homo sapiens (human): MAS1
- Mus musculus (house mouse): Mas1
- Rattus norvegicus (rat): Mas1

Cross-references:
- GO: 0001595

References:
- Santos RA et al. Angiotensin-converting enzyme 2, angiotensin-(1-7) and Mas: new players of the renin-angiotensin system. J Endocrinol 216:R1-R17 (2013) doi:10.1530/JOE-12-0341
- Young D et al. Isolation and characterization of a new cellular oncogene encoding a protein with multiple potential transmembrane domains. Cell 45:711-9 (1986) PMID:3708691
